Sphingolipids in human disease: organ-specific pathologies, chain-length-dependent effects, and translational implications
Sphingolipids in human disease: organ-specific pathologies, chain-length-dependent effects, and translational implications. Lili Kong, et al. J Transl Med. 2026;24(NA). PMC13085703, F6

This panel illustrates distinct sphingolipid metabolic perturbations across four pathologies: A) CHB:​​ HBV infection induces hepatocyte apoptosis via mitochondrial pathways and dysregulates CD8⁺ T-cell responses (IFN-γ/TNF-α), leading to altered sphingolipid metabolism (↑SM, ↓Cer) and sustained hepatic inflammation. B) Ctr:​​ Intracellular Chlamydia effector IncD binds CERT at ER-inclusion membrane contact sites, hijacking Cer transport to promote bacterial replication and elevate Cer/Sph levels. C) LN:​​ Vascular dysfunction involves RhoA signaling, neutrophil infiltration, and complement activation, driving SMase-dependent mitochondrial apoptosis, ROS generation, and renal cell death. D) MS:​​ Activated microglia and T cells produce ROS via NADPH oxidase, enhancing lipid peroxidation (LPO/F2-isoprostanes) and activating aSMase to degrade SM into pro-apoptotic Cer

Automatic matches of the figure's words to Homo sapiens gene names (unchecked): RHOA, RHO, SPHK1, SGPP2, SGPP1, SGPL1, LPO
